Organism: Homo sapiens
Source: PhosphoSitePlus regulatory sites

Modified sites with a known effect (1):
- S217 phosphorylation: PMLQRTKsRIEQGIV | domain Pannexin_like | function: activity, induced | PMID 34083438

Protein: LRRC8A (leucine rich repeat containing 8 VRAC subunit A)
Protein type: Membrane protein, integral; Membrane protein, multi-pass
UniProt: Q8IWT6
